Organism: not recorded

Reactions catalysed
L-Serine => D-Serine

Enzyme or complex: Serine racemase (CG8129, isoform B, Srr, UniProt Q9VHE9)